Shikimate dehydrogenase (NADP(+)) (gene AROE, UniProt Q2NGK8, HMDBP12920); also called SDH

Organism: Methanosphaera stadtmanae DSM 3091
EC: 1.1.1.25
Specific function: Involved in the biosynthesis of the chorismate, which leads to the biosynthesis of aromatic amino acids. Catalyzes the reversible NADPH linked reduction of 3-dehydroshikimate (DHSA) to yield shikimate (SA).
Domains: Shikimate_DH (PF01488), Shikimate_dh_N (PF08501), SDH_C (PF18317)

Associated metabolites
D-Erythrose

Pathways
Biosynthesis of amino acids (map01230); Biosynthesis of secondary metabolites (map01110); chorismate biosynthesis; Phenylalanine, tyrosine and tryptophan biosynthesis (map00400)

Gene Ontology
Biological process: cellular amino acid biosynthetic process; aromatic amino acid family biosynthetic process; chorismate biosynthetic process; shikimate metabolic process
Molecular function: NADP binding; shikimate 3-dehydrogenase (NADP+) activity

References
PMID 16385054